A compound

Properties:
  Formula: C9H15N5O4
  Exact mass: 257.1124
  Mol weight: 257.25

Reactions:
  this compound <=> Dihydrobiopterin + H2O (R04734, EC 4.2.1.96)
  L-Phenylalanine + Tetrahydrobiopterin + Oxygen <=> L-Tyrosine + this compound (R07211, EC 1.14.16.1)
  L-Tyrosine + Tetrahydrobiopterin + Oxygen <=> 3,4-Dihydroxy-L-phenylalanine + this compound (R07212, EC 1.14.16.2)
  L-Tryptophan + Tetrahydrobiopterin + Oxygen <=> 5-Hydroxy-L-tryptophan + this compound (R07213, EC 1.14.16.4)
  L-Phenylalanine + Tetrahydrobiopterin + Oxygen <=> 3-Hydroxy-L-phenylalanine + this compound (R10729, EC 1.14.16.7)

Pathways:
  Folate biosynthesis (map00790)
  Metabolic pathways (map01100)

Networks:
  Phenylalanine and tyrosine metabolism (nt06016)

Name of this compound: 4a-Hydroxytetrahydrobiopterin
KEGG compound C15522
Also called: 4a-Hydroxy-5,6,4,8-tetrahydrobiopterin; (6R)-6-(L-erythro-1,2-Dihydroxypropyl)-5,6,7,8-tetrahydro-4a-hydroxypterin; 6-[(1R,2S)-1,2-Dihydroxypropyl]-5,6,7,8-tetrahydro-4a-hydroxypterin

Cross-references:
  PubChem: 17396514
  ChEBI: 15642
  J-GLOBAL: J2.794.818I
